Receptor: Lyn
Organism: Mus musculus
Protein name: Tyrosine-protein kinase Lyn

Ligands in cell-cell communication lists:
Fasl: listed by Ding 2016